MNXR187371: reaction in the MetaNetX namespace

Reaction: UDP (MNXM1102128) + N-ACETYL-BETA-D-GLUCOSAMINYL-13-ETCETERA (MNXM730728) = UDP-N-acetyl-alpha-D-glucosamine (MNXM1104529) + beta-D-Galactosyl-1,4-N-acetyl-D-glucosaminyl-glycoprotein (MNXM1417)
Not balanced or not checked.
Compounds:
- UDP (MNXM1102128; chebi:58223), C9H11N2O12P2, charge -3, SMILES O=C1C=CN([C@@H]2O[C@H](COP(=O)([O-])OP(=O)([O-])[O-])[C@@H](O)[C@H]2O)C(=O)N1
- N-ACETYL-BETA-D-GLUCOSAMINYL-13-ETCETERA (MNXM730728; seedM:cpd27555), C22H37N2O16*, charge 0, SMILES [*]O[C@@H]1O[C@H](CO)[C@@H](O[C@@H]2O[C@H](CO)[C@H](O)[C@H](O[C@@H]3O[C@H](CO)[C@@H](O)[C@H](O)[C@H]3NC(C)=O)[C@H]2O)[C@H](O)[C@H]1NC(C)=O
- UDP-N-acetyl-alpha-D-glucosamine (MNXM1104529; chebi:57705), C17H25N3O17P2, charge -2, SMILES CC(=O)N[C@H]1[C@@H](OP(=O)([O-])OP(=O)([O-])OC[C@H]2O[C@@H](N3C=CC(=O)NC3=O)[C@H](O)[C@@H]2O)O[C@H](CO)[C@@H](O)[C@@H]1O
- beta-D-Galactosyl-1,4-N-acetyl-D-glucosaminyl-glycoprotein (MNXM1417; keggC:C04791), C14H24NO11*, charge 0, SMILES [*]O[C@@H]1O[C@H](CO)[C@@H](O[C@@H]2O[C@H](CO)[C@H](O)[C@H](O)[C@H]2O)[C@H](O)[C@H]1NC(C)=O

The same reaction in each source database:
- ModelSEED rxn47288: UDP-N-acetylglucosamine + beta-D-Galactosyl-1,4-N-acetyl-D-glucosaminyl-glycoprotein = UDP + N-ACETYL-BETA-D-GLUCOSAMINYL-13-ETCETERA
